Organism: Mus musculus
Source: CORUM 5.0

Subunits:
Ckb
Hsp90ab1
Mt3

Complex: Mt3-Hsp84-Ck complex